MNXR148143: S-adenosyl-L-methionine:unsaturated-phospholipid methyltransferase (methenylating)

Reaction: S-adenosyl-L-homocysteine (MNXM1102167) + 2 H(+) (MNXM1) + a 1-acyl-2-(10-methylene)-acyl-sn-glycero-3-phospholipid (MNXM741273) = S-adenosyl-L-methionine (MNXM1363767) + Phospholipid olefinic fatty acid (MNXM92585)
Mass and charge balanced.
Compounds:
- S-adenosyl-L-homocysteine (MNXM1102167; chebi:57856), C14H20N6O5S, charge 0, SMILES NC1=NC=NC2=C1N=CN2[C@@H]1O[C@H](CSCC[C@H]([NH3+])C(=O)[O-])[C@@H](O)[C@H]1O
- H(+) (MNXM1; mnx:PROTON), H, charge 1, SMILES [H+]
- a 1-acyl-2-(10-methylene)-acyl-sn-glycero-3-phospholipid (MNXM741273; chebi:76171), C15H23O8P*3, charge -1, SMILES [*]OP(=O)([O-])OC[C@@H](COC([*])=O)OC(=O)CCCCCCCCC([*])=C
- S-adenosyl-L-methionine (MNXM1363767; chebi:59789), C15H23N6O5S, charge 1, SMILES C[S+](CC[C@H]([NH3+])C(=O)[O-])C[C@H]1O[C@@H](N2C=NC3=C2N=CN=C3N)[C@H](O)[C@@H]1O
- Phospholipid olefinic fatty acid (MNXM92585; keggC:C01229), C14H22O8P*3, charge 0, SMILES [*]/C=C\CCCCCCCC(=O)OC(COC([*])=O)COP(=O)(O)O[*]
EC numbers: 2.1.1.16 (methylene-fatty-acyl-phospholipid synthase)

The same reaction in each source database:
- KEGG R03410 (S-adenosyl-L-methionine:unsaturated-phospholipid methyltransferase (methenylating)): S-Adenosyl-L-methionine + Phospholipid olefinic fatty acid <=> S-Adenosyl-L-homocysteine + Phospholipid methylene fatty acid
